Sphingolipid metabolites in inflammatory disease
Sphingolipid metabolites in inflammatory disease. Michael Maceyka, et al. Nature. 2014 Jun 5;510(7503):58-67. PMC4320971, F1

a, Structure of ceramide, with a sphingosine backbone. b, De novo sphingolipid biosynthesis starts with the condensation of palmitoyl coenzyme A (CoA) and serine by serine palmitoyltransferase (SPT), an enzyme that is negatively regulated by ORM1-like protein 3 (ORMDL3). This is followed by a series of reactions (catalysed by enzymes in red) leading to formation of ceramide and subsequent formation of sphingomyelin and glycosphingolipids. Ceramide can be metabolized to other bioactive sphingolipid species, phosphorylated by ceramide kinase (CERK) to ceramide-1-phosphate (C1P), or hydrolysed to sphingosine, which is then phosphorylated to sphingosine-1-phosphate (S1P) by sphingosine kinases (SphKs). S1P can be degraded by phosphatases to sphingosine or by the lyase (SPL) that cleaves it to phosphoethanolamine and hexadecenal, which are subsequently reincorporated into glycerolipid metabolic pathways. For simplicity, degradative enzymes (blue) for reutilization of sphingolipids in the salvage pathway are included but these reactions take place in different subcellular compartments (see ). CDase, ceramidase; CerS, ceramide synthase; GCase, glucosylceramidase; GCS, glucosylceramide synthase; Pase, phosphatase; PtdEtn, phosphatidylethanolamine; SMase, sphingomyelinase; SMS, sphingomyelin synthase; SPPase, sphingosine phosphate phosphatase.

Text mining of the figure suggests these Homo sapiens genes: ORMDL3, SMS, CERK
